Organism: Escherichia coli O157:H7 (strain EC4115 / EHEC)

Sub-pathway: glycine from L-serine
Step 1 of 1: Serine hydroxymethyltransferase, gene glyA (ECH74115_3784), UniProt B5Z123, EC 2.1.2.1
  (6R)-5,10-methylene-5,6,7,8-tetrahydrofolate + glycine + H2O = (6S)-5,6,7,8-tetrahydrofolate + L-serine [RHEA:15481]
  Cofactors: pyridoxal 5'-phosphate
  Location: Cytoplasm
  Function: Catalyzes the reversible interconversion of serine and glycine with tetrahydrofolate (THF) serving as the one-carbon carrier. This reaction serves as the major source of one-carbon groups required for the biosynthesis of purines, thymidylate, methionine, and other important biomolecules. Also exhibits THF-independent aldolase activity toward beta-hydroxyamino acids, producing glycine and aldehydes, via a retro-aldol mechanism.
  Evidence for the pathway: by sequence model

Pathway: glycine biosynthesis (amino-acid biosynthesis) in Escherichia coli O157:H7 (strain EC4115 / EHEC).
